Pyrimidine nucleotide biosynthetic pathway of E
Regulation of Pyrimidine Biosynthetic Gene Expression in Bacteria: Repression without Repressors. Charles L. Turnbough, et al. Microbiol Mol Biol Rev. 2008 Jun;72(2):266-300. PMC2415746, F1

Pyrimidine nucleotide biosynthetic pathway of E. coli and Salmonella. Gene names are used to represent the encoded biosynthetic enzymes. The genes shown in the figure and the encoded proteins are as follows: carA, glutaminase subunit of carbamylphosphate synthetase; carB, catalytic subunit of carbamylphosphate synthetase; pyrB, catalytic subunit of aspartate transcarbamylase; pyrI, regulatory subunit of aspartate transcarbamylase; pyrC, dihydroorotase; pyrD, dihydroorotate dehydrogenase; pyrE, orotate phosphoribosyltransferase; pyrF, OMP decarboxylase; pyrH, UMP kinase; ndk, nucleoside diphosphokinase; and pyrG, CTP synthetase.
